MNXR120315: reaction in the MetaNetX namespace

Reaction: 2 a holo-[SfmA non-ribosomal peptide synthase] + an acyl-L-alanyl-glycyl-[SfmB peptidyl-carrier-protein] + 2 H(+) = O-(S-glycylpantetheine-4'-phosphoryl)-L-serine residue + L-alanyl-[SfmA non-ribosomal peptide synthase] + an acyl-[acyl-carrier protein]
Mass and charge balanced.
Compounds:
- a holo-[SfmA non-ribosomal peptide synthase] (MNXM147420; metacycM:Holo-SfmA-peptidyl-carrier-protein), C14H25N3O8PS*2, charge -1, SMILES [*]N[C@@H](COP(=O)([O-])OCC(C)(C)[C@@H](O)C(=O)NCCC(=O)NCCS)C([*])=O
- an acyl-L-alanyl-glycyl-[SfmB peptidyl-carrier-protein] (MNXM147433; metacycM:Acyl-alanylglycinyl-SfmB), C20H32N5O11PS*3, charge -1, SMILES [*]N[C@@H](COP(=O)([O-])OCC(C)(C)[C@@H](O)C(=O)NCCC(=O)NCCSC(=O)CNC(=O)[C@H](C)NC([*])=O)C([*])=O
- H(+) (MNXM1; mnx:PROTON), H, charge 1, SMILES [H+]
- O-(S-glycylpantetheine-4'-phosphoryl)-L-serine residue (MNXM147978; chebi:144951), C16H29N4O9PS*2, charge 0, SMILES [*]N[C@@H](COP(=O)([O-])OCC(C)(C)[C@@H](O)C(=O)NCCC(=O)NCCSC(=O)C[NH3+])C([*])=O
- L-alanyl-[SfmA non-ribosomal peptide synthase] (MNXM148309; metacycM:L-alanyl-SfmA), C17H31N4O9PS*2, charge 0, SMILES [*]N[C@@H](COP(=O)([O-])OCC(C)(C)[C@@H](O)C(=O)NCCC(=O)NCCSC(=O)[C@H](C)[NH3+])C([*])=O
- an acyl-[acyl-carrier protein] (MNXM729093; metacycM:ACYL-ACP), C15H24N3O9PS*3, charge -1, SMILES [*]N[C@@H](COP(=O)([O-])OCC(C)(C)[C@@H](O)C(=O)NCCC(=O)NCCSC([*])=O)C([*])=O
EC numbers: 2.3.1

The same reaction in each source database:
- MetaCyc RXN-16713: an acyl-[SfmA non-ribosomal peptide synthase] + L-alanyl-[SfmA non-ribosomal peptide synthase] + a glycyl-[SfmB glycyl-carrier-protein] => an acyl-L-alanyl-glycyl-[SfmB peptidyl-carrier-protein] + 2 a holo-[SfmA non-ribosomal peptide synthase] + 2 H+
